MNXR164080: S-disulfanyl-L-cysteine oxidoreductase

Reaction: an S-sulfosulfanyl-L-cysteine residue + 7 H(+) + 6 a reduced c-type cytochrome = 6 an oxidized c-type cytochrome + an S-disulfanyl-L-cysteine residue + 3 H2O
Mass and charge balanced.
EC numbers: 1.8.2.6 (S-disulfanyl-L-cysteine oxidoreductase)

The same reaction in each source database:
- MetaCyc RXN-18798: a [SoxY protein]-S-disulfanyl-L-cysteine + 3 H2O + 6 an oxidized c-type cytochrome => a [SoxY protein]-S-sulfosulfanyl-L-cysteine + 6 a reduced c-type cytochrome + 6 H+
